PPP2R2B (Homo sapiens): relations recorded in INOH
The pairs below are inferred automatically from reactions and complexes. Any citations are for those, not for the pair itself. Where INOH names a whole class, such as kinases, every member is listed, tested or not.

PPP2R2B changes the state of ARAF [PMID 17097148]; RAF1 [PMID 7760835, 8601312, 10205168, 12932319, 15664191, 17097148 and 3 more].
PPP2R2B controls phosphorylation of ARAF [PMID 17097148]; BRAF [PMID 17097148, 19933846]; RAF1 [PMID 7760835, 8601312, 10205168, 12932319, 15664191, 17097148 and 3 more].